NAD(+) biosynthesis in Pyricularia oryzae (strain 70-15 / ATCC MYA-4617 / FGSC 8958) (Rice blast fungus) (Magnaporthe oryzae)

Class: Cofactor biosynthesis

Sub-pathway: quinolinate from L-kynurenine
Step 2 of 3: Kynureninase, gene BNA5, UniProt A4UBV5, EC 3.7.1.3
  L-kynurenine + H2O = anthranilate + L-alanine + H(+) [RHEA:16813]
  3-hydroxy-L-kynurenine + H2O = 3-hydroxyanthranilate + L-alanine + H(+) [RHEA:25143]
  Cofactors: pyridoxal 5'-phosphate
  Location: Cytoplasm
  Evidence for the pathway: by sequence model
Step 3 of 3: 3-hydroxyanthranilate 3,4-dioxygenase, gene BNA1, UniProt A4REV8, EC 1.13.11.6
  3-hydroxyanthranilate + O2 = (2Z,4Z)-2-amino-3-carboxymuconate 6-semialdehyde [RHEA:17953]
  Cofactors: Fe(2+)
  Location: Cytoplasm
  Function: Catalyzes the oxidative ring opening of 3-hydroxyanthranilate to 2-amino-3-carboxymuconate semialdehyde, which spontaneously cyclizes to quinolinate.
  Evidence for the pathway: by sequence model
